EC 6.4.1.1: pyruvate carboxylase (BRENDA) (part 6 of 6)
Reaction: ATP + pyruvate + HCO3- = ADP + phosphate + oxaloacetate

Protein in Methylobacillus flagellatus: Mfla_1512 (Q1H157) [Choi 2016]
Variants in Methylobacillus flagellatus: A465R (mutation in the alpha subunit, abolishes the formation of the holoenzyme, catalytically inactive) [Choi 2016]; D502A/E507A (mutation in the alpha subunit, mutant forms a stable holoenzyme, about 40% of wild-type activity) [Choi 2016]; H476A/E478A (mutation in the alpha subunit, mutant forms a stable holoenzyme and is fully active) [Choi 2016]; H476A/E478A/D502A/E507A (mutation in the alpha subunit, abolishes the formation of the holoenzyme, catalytically inactive) [Choi 2016]; K419A/E421A/E422A (mutations bin the beta subunit designed to reduce the surface entropy. The mutations have no effect on the catalytic activity of the enzyme) [Choi 2016]; Q452stop (mutation in the alpha subunit, abolishes the formation of the holoenzyme) [Choi 2016]; R401E (mutation in the alpha subunit, mutant forms a stable holoenzyme, about 50% of wild-type activity) [Choi 2016]
Molecular weight in Methylobacillus flagellatus: 340000 Da (analytical ultracentrifugation) [Choi 2016]
Crystal structure in Methylobacillus flagellatus: crystal structures of biotin carboxylase domain deletion mutant and of mutant K419A/E421A/E422A reveal an alpha2beta4 stoichiometry [Choi 2016]
Names used in Methylobacillus flagellatus: Mfla_1512 [Choi 2016]

Protein in Apis mellifera: studied in [Tu 1992]
Substrates and products in Apis mellifera: ATP + pyruvate + HCO3- -> ADP + phosphate + oxaloacetate [Tu 1992]
Inhibitors (-) in Apis mellifera: HgCl2 [Tu 1992]; iodoacetate [Tu 1992]; phenylmercuric acetate [Tu 1992]
KM in Apis mellifera: 0.26 mM for pyruvate [Tu 1992]; 3.3 mM for HCO3- [Tu 1992]
Subunits in Apis mellifera: tetramer (4 * 128000, SDS-PAGE) [Tu 1992]
Molecular weight in Apis mellifera: 128000 Da (4 * 128000, SDS-PAGE) [Tu 1992]; 500000 Da (native PAGE) [Tu 1992]

Protein in Komagataella pastoris: studied in [Jitrapakdee 2008]
Reaction and mechanism in Komagataella pastoris: ATP + pyruvate + HCO3- + H+ = ADP + phosphate + oxaloacetate (reaction mechanism, overview) [Jitrapakdee 2008]
Natural substrates and products in Komagataella pastoris: ATP + pyruvate + HCO3- + H+ -> ADP + phosphate + oxaloacetate (the catalyzed anaplerotic reaction is very important replenishing oxaloacetate withdrawn from the tricarboxylic acid cycle for various pivotal biochemical pathways, overview) [Jitrapakdee 2008]; in yeast, two metabolic pathways leading to the production of oxaloacetate are the pyruvate carboxylase-catalysed reaction and the glyoxylate cycle.When yeast is grown on acetate, pyruvate carboxylase-catalysed oxaloacetate formation is repressed but the glyoxylate cycle is active, and vice versa if grown on glucose minimal medium [Jitrapakdee 2008]
Substrates and products in Komagataella pastoris: ATP + pyruvate + HCO3- + H+ -> ADP + phosphate + oxaloacetate [Jitrapakdee 2008]
Cofactors in Komagataella pastoris: ATP (as MgATP2-, dependent on) [Jitrapakdee 2008]; biotin (dependent on, biotin is covalently attached to a specific lysine residue located about 35 residues from the C-terminus) [Jitrapakdee 2008]
Metals and ions in Komagataella pastoris: Mg2+ (as MgATP2-) [Jitrapakdee 2008]
Subunits in Komagataella pastoris: all three functional domains, biotin carboxylase, carboxytransferase and biotin carboxyl carrier protein, are located on a single polypeptide chain, domain structures, overview [Jitrapakdee 2008]; tetramer (4 * 120000-130000, alpha4) [Jitrapakdee 2008]

Protein in Pseudomonas citronellolis: studied in [Gross 1981, Barden 1975, Attwood 1995]
Substrates and products in Pseudomonas citronellolis: ATP + pyruvate + HCO3- -> ADP + phosphate + oxaloacetate [Gross 1981, Barden 1975, Attwood 1995]
Cofactors in Pseudomonas citronellolis: biotin (enzyme contains biotin) [Gross 1981, Barden 1975]
Subunits in Pseudomonas citronellolis: x * 65000, alpha, + x * 54000, beta, SDS-PAGE. The alpha-polypeptides are on the outside of the molecule and the beta-polypeptides are the internal subunits [Gross 1981]; tetramer (2 * 65000 + 2 * 54000, SDS-PAGE) [Barden 1975]
Molecular weight in Pseudomonas citronellolis: 54000 Da (x * 65000, alpha, + x * 54000, beta, SDS-PAGE. The alpha-polypeptides are on the outside of the molecule and the beta-polypeptides are the internal subunits) [Gross 1981]; 65000 Da (x * 65000, alpha, + x * 54000, beta, SDS-PAGE. The alpha-polypeptides are on the outside of the molecule and the beta-polypeptides are the internal subunits) [Gross 1981]; 54000 Da (2 * 65000 + 2 * 54000, SDS-PAGE) [Barden 1975]; 65000 Da (2 * 65000 + 2 * 54000, SDS-PAGE) [Barden 1975]

Protein in Phycomyces blakesleeanus: studied in [Sandmann 1978]
Substrates and products in Phycomyces blakesleeanus: ATP + pyruvate + HCO3- -> ADP + phosphate + oxaloacetate [Sandmann 1978]
Cofactors in Phycomyces blakesleeanus: biotin (enzyme contains biotin) [Sandmann 1978]
Activators (+) in Phycomyces blakesleeanus: acetyl-CoA (activates) [Sandmann 1978]
Inhibitors (-) in Phycomyces blakesleeanus: L-Asp [Sandmann 1978]
KM in Phycomyces blakesleeanus: 0.05 mM for pyruvate [Sandmann 1978]; 0.24 mM for ATP [Sandmann 1978]
Specific activity in Phycomyces blakesleeanus: 0.074 µmol/min/mg [Sandmann 1978]

Protein in Thiobacillus sp.: A2 [Charles 1980]
Substrates and products in Thiobacillus sp.: ATP + pyruvate + HCO3- -> ADP + phosphate + oxaloacetate [Charles 1980]
Metals and ions in Thiobacillus sp.: K+ (required) [Charles 1980]; Mg2+ (required) [Charles 1980]; Mg2+ (Km: 0.36 mM) [Charles 1980]
Activators (+) in Thiobacillus sp.: acetyl-CoA (powerful activator) [Charles 1980]
Inhibitors (-) in Thiobacillus sp.: inhibition with physiological amounts of amino acids or dicarboxylate is not obtained [Charles 1980]

Protein in Bacillus licheniformis: studied in [Sundaram 1969]
Natural substrates and products in Bacillus licheniformis: ATP + pyruvate + HCO3- -> ? (anaplerotic CO2 fixation) [Sundaram 1969]
Substrates and products in Bacillus licheniformis: ATP + pyruvate + HCO3- -> ADP + phosphate + oxaloacetate [Sundaram 1969]
Metals and ions in Bacillus licheniformis: Mg2+ (activates) [Sundaram 1969]; Mg2+ (maximally active in presence of Mn2+) [Sundaram 1969]
pH optimum in Bacillus licheniformis: 7 (around, in presence of Mn2+) [Sundaram 1969]
Thermal stability in Bacillus licheniformis: 45 °C (10 min, complete loss of activity, half-life: 2 min) [Sundaram 1969]

Protein in Weizmannia coagulans: studied in [Sundaram 1969]
Natural substrates and products in Weizmannia coagulans: ATP + pyruvate + HCO3- -> ? (anaplerotic CO2 fixation) [Sundaram 1969]
Substrates and products in Weizmannia coagulans: ATP + pyruvate + HCO3- -> ADP + phosphate + oxaloacetate [Sundaram 1969]
Metals and ions in Weizmannia coagulans: Mg2+ (activates) [Sundaram 1969]; Mg2+ (equally active with Mn2+ or Mg2+) [Sundaram 1969]
pH optimum in Weizmannia coagulans: 8 [Sundaram 1969]
Thermal stability in Weizmannia coagulans: 45 °C (retains all its activity after 45 min) [Sundaram 1969]

Protein in Listeria monocytogenes: studied in [Schaer 2010]
Substrates and products in Listeria monocytogenes: ATP + pyruvate + HCO3- + H+ -> ADP + oxaloacetate + phosphate [Schaer 2010]
Cofactors in Listeria monocytogenes: ATP [Schaer 2010]
Function in Listeria monocytogenes: malfunction (a pycA insertion mutant defective in pyruvate carboxylase still grows, albeit at a reduced rate, in brain heart infusion medium but is unable to multiply in a defined minimal medium with glucose or glycerol as a carbon source. The mutant is also unable to replicate in mammalian cells and exhibits high virulence attenuation in the mouse sepsis model) [Schaer 2010]; metabolism (the PYC-catalyzed carboxylation of pyruvate is the predominant reaction leading to oxaloacetate in Listeria monocytogenes) [Schaer 2010]
Names used in Listeria monocytogenes: PYC [Schaer 2010]; pycA [Schaer 2010]

Protein in Meleagris gallopavo: studied in [Barden 1975]
Substrates and products in Meleagris gallopavo: ATP + pyruvate + HCO3- -> ADP + phosphate + oxaloacetate [Barden 1975]
Source tissue in Meleagris gallopavo: liver [Barden 1975]
Subunits in Meleagris gallopavo: tetramer (4 * 110000, SDS-PAGE) [Barden 1975]
Molecular weight in Meleagris gallopavo: 110000 Da (4 * 110000, SDS-PAGE) [Barden 1975]; 500000 Da (approach to equilibrium ultracentrifugation) [Barden 1975]

Protein in vertebrata: studied in [Attwood 1995]
Reaction and mechanism in vertebrata: ATP + pyruvate + HCO3- + H+ = ADP + phosphate + oxaloacetate (mechanism, overview) [Attwood 1995]
Substrates and products in vertebrata: ATP + pyruvate + HCO3- -> ADP + phosphate + oxaloacetate [Attwood 1995]
Metals and ions in vertebrata: Mn2+ (each subunit contains one tightly bound metal ion, predominantly Mn2+, or mixtures of Mn2+ and Mg2+) [Attwood 1995]
Activators (+) in vertebrata: acetyl-CoA (highly dependent on) [Attwood 1995]

Protein in Caenorhabditis elegans: pyc-1 (O17732) [Liao 2001]
Natural substrates and products in Caenorhabditis elegans: ATP + pyruvate + HCO3- -> ADP + phosphate + oxaloacetate [Liao 2001]
Cofactors in Caenorhabditis elegans: biotin (dependent) [Liao 2001]
Localisation in Caenorhabditis elegans: mitochondrion [Liao 2001]
Molecular weight in Caenorhabditis elegans: 129300 Da (calculated from amino acid sequence) [Liao 2001]

Protein in Pagrus major: studied in [Abe 2004]
Natural substrates and products in Pagrus major: ATP + pyruvate + HCO3- -> ADP + oxaloacetate + phosphate [Abe 2004]
Localisation in Pagrus major: mitochondrion [Abe 2004]
Source tissue in Pagrus major: skeletal muscle [Abe 2004]
Names used in Pagrus major: Pcase [Abe 2004]

Protein in Tenebrio molitor: studied in [Rowan 1978]
Substrates and products in Tenebrio molitor: ATP + pyruvate + HCO3- -> ADP + phosphate + oxaloacetate [Rowan 1978]
KM in Tenebrio molitor: 0.27 mM for HCO3- (pyruvate) [Rowan 1978]; 1.5 mM for HCO3- [Rowan 1978]

Protein in Sus scrofa: studied in [Barden 1975]
Substrates and products in Sus scrofa: ATP + pyruvate + HCO3- -> ADP + phosphate + oxaloacetate [Barden 1975]
Subunits in Sus scrofa: tetramer (4 * 130000, SDS-PAGE) [Barden 1975]
Molecular weight in Sus scrofa: 130000 Da (4 * 130000, SDS-PAGE) [Barden 1975]

Protein in Ovis aries: studied in [Chapman-Smith 1991]
Substrates and products in Ovis aries: ATP + pyruvate + HCO3- -> ADP + phosphate + oxaloacetate [Chapman-Smith 1991]
Inhibitors (-) in Ovis aries: Trinitrobenzenesulfonate (acetyl-CoA and adenosine 3',5'-diphosphate decrease the rate of loss of activity) [Chapman-Smith 1991]
Localisation in Ovis aries: mitochondrion [Chapman-Smith 1991]

Protein in Bacillus subtilis: studied in [Wang 2006]
Natural substrates and products in Bacillus subtilis: ATP + pyruvate + HCO3- -> ADP + oxaloacetate + phosphate [Wang 2006]
Cloning in Bacillus subtilis: expression in Escherichia coli ptsG mutant [Wang 2006]
Names used in Bacillus subtilis: PYC [Wang 2006]

Protein in Rhizobium etli ATCC 51251: pyc (Q2K340) [Lietzan 2014, Westerhold 2016, Sirithanakorn 2016, Choosangtong 2015]
Substrates and products in Rhizobium etli ATCC 51251: in the absence of the biotin carboxylase domain, oxamate-stimulated decarboxylation of oxaloacetate, reaction of EC 4.1.1.3, proceeds through a simple ping-pong bi bi mechanism [Lietzan 2014]; ATP + pyruvate + HCO3- -> ADP + oxaloacetate + phosphate [Sirithanakorn 2016]; ATP + pyruvate + HCO3- -> ADP + phosphate + oxaloacetate [Choosangtong 2015]

Protein in Aedes aegypti: studied in [Tu 1992]
Substrates and products in Aedes aegypti: ATP + pyruvate + HCO3- -> ADP + phosphate + oxaloacetate [Tu 1992]
Purification in Aedes aegypti: partial [Tu 1992]

Protein in Escherichia coli: studied in [March 2002]
Natural substrates and products in Escherichia coli: ATP + pyruvate + HCO3- -> ADP + phosphate + oxaloacetate (cells containing the enzyme yield significantly more cell mass while generating less acetate) [March 2002]
Substrates and products in Escherichia coli: ATP + pyruvate + HCO3- -> ADP + phosphate + oxaloacetate [March 2002]

Protein in Ogataea angusta ass3: ass3 [Ozimek 2003]
Natural substrates and products in Ogataea angusta ass3: protein, but not the enzyme is essential for import and assembly of alcohol oxidase into peroxisomes [Ozimek 2003]
Substrates and products in Ogataea angusta ass3: ATP + pyruvate + HCO3- -> ADP + phosphate + oxaloacetate [Ozimek 2003]

Protein in Roseobacter denitrificans OCh 114: studied in [Swingley 2007]
Substrates and products in Roseobacter denitrificans OCh 114: ATP + pyruvate + HCO3- -> ADP + oxaloacetate + phosphate [Swingley 2007]
Names used in Roseobacter denitrificans OCh 114: pyruvate carboxylase [Swingley 2007]

Protein in Yarrowia lipolytica: studied in [Yovkova 2014]
Function in Yarrowia lipolytica: metabolism (simultaneous overexpression of isocitrate dehydrogenase (IDP1) and pyruvate carboxylase (PYC) gene PYC1 increase the amount of secreted alpha-ketoglutaric acid. About 19% more alpha-ketoglutaric acid in comparison with the control strain H355 are produced in bioreactor with raw glycerol as carbon source resulting in the highest yield of accumulated alpha-ketoglutaric acid of about 186 g/L after 117 h of cultivation) [Yovkova 2014]
Names used in Yarrowia lipolytica: Pyc1 [Yovkova 2014]

Protein in Rhizobium etli CFN 42: pyc (Q2K340) [Zeczycki 2011, Adina-Zada 2012, Adina-Zada 2014]
Substrates and products in Rhizobium etli CFN 42: ATP + pyruvate + HCO3- <=> ADP + phosphate + oxaloacetate [Zeczycki 2011, Adina-Zada 2012, Adina-Zada 2014]; ADP + carbamoylphosphate <=> ? (reverse reaction is assessed by using substrate analogue carbamoylphosphate) [Adina-Zada 2012]

Protein in Aspergillus terreus: studied in [Songserm 2015]
Inhibitors (-) in Aspergillus terreus: L-aspartate (allosteric inhibitor) [Songserm 2015]
Application in Aspergillus terreus: synthesis (the presence of 10 mM L-aspartate in the production medium directly represses pyruvate carboxylase expression. This leads to limited malate flux which in turn regulates the malate/citrate antiporters resulting in increasing cis-aconitate decarboxylase activity to simultaneously convert cis-aconitate, citrate isomer, into itaconic acid) [Songserm 2015]

Protein in Thiobacillus sp. A2: A2 [Charles 1980]
Substrates and products in Thiobacillus sp. A2: ATP + pyruvate + HCO3- -> ADP + phosphate + oxaloacetate [Charles 1980]

Protein in Methanothermobacter thermautotrophicus DELTAH: studied in [Mukhopadhyay 1998]
Substrates and products in Methanothermobacter thermautotrophicus DELTAH: ATP + pyruvate + HCO3- -> ADP + phosphate + oxaloacetate [Mukhopadhyay 1998]

Protein in Sinorhizobium meliloti Rm1021: Rm1021 [Dunn 2001]
Natural substrates and products in Sinorhizobium meliloti Rm1021: ATP + pyruvate + HCO3- -> ADP + phosphate + oxaloacetate [Dunn 2001]

Protein in Pseudomonas aeruginosa P4: soil-isolate [Buch 2008]
Substrates and products in Pseudomonas aeruginosa P4: ATP + pyruvate + HCO3- + H+ -> ADP + phosphate + oxaloacetate [Buch 2008]

Protein in Listeria monocytogenes Sv1/2a EGD-e: studied in [Schaer 2010]
Substrates and products in Listeria monocytogenes Sv1/2a EGD-e: ATP + pyruvate + HCO3- + H+ -> ADP + oxaloacetate + phosphate [Schaer 2010]

Protein in Staphylococcus aureus ATCC 700699: pycA (A0A0H3JRU9) [Westerhold 2017, Lasso 2014]
Substrates and products in Staphylococcus aureus ATCC 700699: thermodynamic activation parameters for the pyruvate carboxylase-catalyzed carboxylation of pyruvate are largely independent of acetyl-CoA [Westerhold 2017]

Protein in Aspergillus terreus Nrrl 1960: studied in [Songserm 2015]

Protein in Mycolicibacterium smegmatis ATCC 700084: pyc (A0QV14) [Lazar 2017]

Protein in Methylobacillus flagellatus DSM 6875: Mfla_1512 (Q1H157) [Choi 2016]

References:
[Gross 1981] Gross, J.A.; Cohen, N.D.; Utter, M.F. Characterization of the subunit structure of pyruvate carboxylase from Pseudomonas citronellolis (1981), J. Biol. Chem., 256, 11819-11825.
[Charles 1980] Charles, A.M.; Butler, B.J.; Willer, D. Pyruvate carboxylase from the facultative chemolithothrophs Thiobacillus A2 and Thiobacillus novellus (1980), FEMS Microbiol. Lett., 8, 9-12.
[Sandmann 1978] Sandmann, G.; Hilgenberg, W. Pyruvatcarboxylase aus Phycomyces blakesleaenus (1978), Z. Pflanzenphysiol., 90, 415-422.
[Rowan 1978] Rowan, A.N.; Newsholme, E.A.; Scrutton, M.C. Partial purification and some properties of pyruvate carboxylase from the flight muscle of the locust Schistocerca gregaria (1978), Biochim. Biophys. Acta, 522, 270-275.
[Barden 1975] Barden, R.E.; Taylor, B.L.; Isohashi, F.; Frey, W.H.; Zander, G.; Lee, J.C.; Utter, M.F. Structural properties of pyruvate carboxylase from chicken liver and other sources (1975), Proc. Natl. Acad. Sci. USA, 72, 4308-4312.
[Sundaram 1969] Sundaram, T.K.; Cazzulo, J.J.; Kornberg, H.L. Anaplerotic CO2 fixation in mesophilic and thermophilic bacilli (1969), Biochim. Biophys. Acta, 192, 355-357.
[Attwood 1995] Attwood, P.V. The structure and the mechanism of action of pyruvate carboxylase (1995), Int. J. Biochem. Cell Biol., 27, 231-249.
[Mukhopadhyay 1998] Mukhopadhyay, B.; Stoddard, S.F.; Wolfe, R.S. Purification, regulation, and molecular and biochemical characterization of pyruvate carboxylase from Methanobacterium thermoautotrophicum (1998), J. Biol. Chem., 273, 5155-5166.
[Tu 1992] Tu, Z.; Hagedorn, H.H. Purification and characterization of pyruvate carboxylase from the honeybee and some properties of related biotin-containing proteins in other insects (1992), Arch. Insect Biochem. Physiol., 19, 53-66.
[Chapman-Smith 1991] Chapman-Smith, A.; Booker, G.W.; Clements, P.R.; Wallace, J.C.; Keech, D.B. Further studies on the localization of the reactive lysyl residue of pyruvate carboxylase (1991), Biochem. J., 276, 759-764.
[March 2002] March, J.C.; Eiteman, M.A.; Altman, E. Expression of an anaplerotic enzyme, pyruvate carboxylase, improves recombinant protein production in Escherichia coli (2002), Appl. Environ. Microbiol., 68, 5620-5624.
[Dunn 2001] Dunn, M.F.; Araiza, G.; Finan, T.M. Cloning and characterization of the pyruvate carboxylase from Sinorhizobium meliloti Rm1021 (2001), Arch. Microbiol., 176, 355-363.
[Liao 2001] Liao, V.H.; Freedman, J.H. Characterization of a cadmium-inducible isoform of pyruvate carboxylase from Caenorhabditis elegans (2001), DNA Seq., 12, 137-145.
[Ozimek 2003] Ozimek, P.; van Dijk, R.; Latchev, K.; Gancedo, C.; Wang, D.Y.; van der Klei, I.J.; Veenhuis, M. Pyruvate carboxylase is an essential protein in the assembly of yeast peroxisomal oligomeric alcohol oxidase (2003), Mol. Biol. Cell, 14, 786-797.
[Wang 2006] Wang, Q.; Wu, C.; Chen, T.; Chen, X.; Zhao, X. Expression of Galactose Permease and Pyruvate Carboxylase in Escherichia coli ptsG Mutant Increases the Growth Rate and Succinate Yield under Anaerobic Conditions (2006), Biotechnol. Lett., 28, 89-93.
[Abe 2004] Abe, S.; Chamnan, C.; Miyamoto, K.; Minamino, Y.; Nouda, M. Isolation and identification of 3-methylcrotonyl coenzyme A carboxylase cDNAs and pyruvate carboxylase, and their expression in red seabream (Pagrus major) organs (2004), Mar. Biotechnol., 6, 527-540.
[Jitrapakdee 2008] Jitrapakdee, S.; St Maurice, M.; Rayment, I.; Cleland, W.W.; Wallace, J.C.; Attwood, P.V. Structure, mechanism and regulation of pyruvate carboxylase (2008), Biochem. J., 413, 369-387.
[Swingley 2007] Swingley, W.D.; Sadekar, S.; Mastrian, S.D.; Matthies, H.J.; Hao J.; Ramos, H.; Acharya, C.R.; Conrad, A.L.; Taylor, H.L.; Dejesa, L.C.; Shah, M.K.; O'huallachain, M.E.; Lince, M.T.; Blankenship, R.E.; Beatty, J.T.; Touchman, J.W. The complete genome sequence of Roseobacter denitrificans reveals a mixotrophic rather than photosynthetic metabolism (2007), J. Bacteriol., 189, 683-690.
[Buch 2008] Buch, A.; Archana, G.; Naresh Kumar, G. Metabolic channeling of glucose towards gluconate in phosphate-solubilizing Pseudomonas aeruginosa P4 under phosphorus deficiency (2008), Res. Microbiol., 159, 635-642.
[Schaer 2010] Schaer, J.; Stoll, R.; Schauer, K.; Loeffler, D.I.; Eylert, E.; Joseph, B.; Eisenreich, W.; Fuchs, T.M.; Goebel, W. Pyruvate carboxylase plays a crucial role in carbon metabolism of extra- and intracellularly replicating Listeria monocytogenes (2010), J. Bacteriol., 192, 1774-1784.
[Yovkova 2014] Yovkova, V.; Otto, C.; Aurich, A.; Mauersberger, S.; Barth, G. Engineering the alpha-ketoglutarate overproduction from raw glycerol by overexpression of the genes encoding NADP(+)-dependent isocitrate dehydrogenase and pyruvate carboxylase in Yarrowia lipolytica (2014), Appl. Microbiol. Biotechnol., 98, 2003-2013.
[Zeczycki 2011] Zeczycki, T.N.; Menefee, A.L.; Jitrapakdee, S.; Wallace, J.C.; Attwood, P.V.; St Maurice, M.; Cleland, W.W. Activation and inhibition of pyruvate carboxylase from Rhizobium etli (2011), Biochemistry, 50, 9694-9707.
[Adina-Zada 2012] Adina-Zada, A.; Sereeruk, C.; Jitrapakdee, S.; Zeczycki, T.N.; St Maurice, M.; Cleland, W.W.; Wallace, J.C.; Attwood, P.V. Roles of Arg427 and Arg472 in the binding and allosteric effects of acetyl CoA in pyruvate carboxylase (2012), Biochemistry, 51, 8208-8217.
[Adina-Zada 2014] Adina-Zada, A.; Jitrapakdee, S.; Wallace, J.C.; Attwood, P.V. Coordinating Role of His216 in MgATP Binding and Cleavage in Pyruvate Carboxylase (2014), Biochemistry, 53, 1051-1058.
[Songserm 2015] Songserm, P.; Thitiprasert, S.; Tolieng, V.; Piluk, J.; Tanasupawat, S.; Assabumrungrat, S.; Yang, S.T.; Karnchanatat, A.; Thongchul, N. Regulating pyruvate carboxylase in the living culture of Aspergillus terreus Nrrl 1960 by L-aspartate for enhanced itaconic acid production (2015), Appl. Biochem. Biotechnol., 177, 595-609 .
[Lietzan 2014] Lietzan, A.D.; Lin, Y.; St Maurice, M. The role of biotin and oxamate in the carboxyltransferase reaction of pyruvate carboxylase (2014), Arch. Biochem. Biophys., 562, 70-79 .
[Westerhold 2016] Westerhold, L.E.; Adams, S.L.; Bergman, H.L.; Zeczycki, T.N. Pyruvate occupancy in the carboxyl transferase domain of pyruvate carboxylase facilitates product release from the biotin carboxylase domain through an intermolecular mechanism (2016), Biochemistry, 55, 3447-3460 .
[Sirithanakorn 2016] Sirithanakorn, C.; Jitrapakdee, S.; Attwood, P.V. Investigation of the roles of allosteric domain arginine, aspartate, and glutamate residues of Rhizobium etli pyruvate carboxylase in relation to its activation by acetyl CoA (2016), Biochemistry, 55, 4220-4228 .
[Westerhold 2017] Westerhold, L.E.; Bridges, L.C.; Shaikh, S.R.; Zeczycki, T.N. Kinetic and thermodynamic analysis of acetyl-CoA activation of Staphylococcus aureus pyruvate carboxylase (2017), Biochemistry, 56, 3492-3506 .
[Choosangtong 2015] Choosangtong, K.; Sirithanakorn, C.; Adina-Zada, A.; Wallace, J.C.; Jitrapakdee, S.; Attwood, P.V. Residues in the acetyl CoA binding site of pyruvate carboxylase involved in allosteric regulation (2015), FEBS Lett., 589, 2073-2079 .
[Lazar 2017] Lazar, N.; Fay, A.; Nandakumar, M.; Boyle, K.E.; Xavier, J.; Rhee, K.; Glickman, M.S. Control of biotin biosynthesis in mycobacteria by a pyruvate carboxylase dependent metabolic signal (2017), Mol. Microbiol., 106, 1018-1031 .
[Choi 2016] Choi, P.; Jo, J.; Lin, Y.; Lin, M.; Chou, C.; Dietrich, L.; Tong, L. A distinct holoenzyme organization for two-subunit pyruvate carboxylase (2016), Nat. Commun., 7, 12713 .
[Lasso 2014] Lasso, G.; Yu, L.P.; Gil, D.; Lazaro, M.; Tong, L.; Valle, M. Functional conformations for pyruvate carboxylase during catalysis explored by cryoelectron microscopy (2014), Structure, 22, 911-922 .